Curated chemical-gene interactions, Comparative Toxicogenomics Database
Organism: Homo sapiens

The compound binds to protein:
- CES1 (PMID 12773168)

Interactions in context:
- CES1 protein binds to and results in increased metabolism of the compound (PMID 12679808)
- the compound inhibits the reaction [SLC22A2 protein results in increased uptake of 4-(4-dimethylaminostyryl)-1-methylpyridinium] (PMID 21599003)

Compound: homatropine (MeSH C100236)
